Complex: DNA ligase IV-condensin complex
Species: Homo sapiens
Database: CORUM
Description: DNA ligase IV interacts with SMC2L1 protein.
Functions: chromosome; DNA repair; cell cycle
Purification: coimmunoprecipitation; chromatin immunoprecipitation assay; imaging technique
Reference: PMID 12589063

Subunits (3):
- SMC4 (structural maintenance of chromosomes 4): Structural maintenance of chromosomes protein 4
- SMC2 (structural maintenance of chromosomes 2): Structural maintenance of chromosomes protein 2
- LIG4 (DNA ligase 4): DNA ligase 4
